GJB2
Organism: Homo sapiens

Complexes listed under this subunit:
- GJB2 x6 [PDB; PDB:6uvt, PDB:8qa0, PDB:7qey, PDB:2zw3, PDB:8q9z, PDB:7qeu, PDB:6uvr, PDB:3iz2]